Automatic matches of the figure's words to Homo sapiens gene names (unchecked): TG, POLK, POLE, REV1

Caption: (A) TLS pathways for replication through Tg. After nt insertion by Polκ, Polζ extends synthesis. Polλ’s scaffolding role is required for Polζ function in TLS. This pathway conducts error-free TLS through the Tg lesion. The alternative Polθ-dependent TLS operates in an error-prone manner. (B) TLS pathways for replication through εdA. After nt insertion by Polι, Polζ extends synthesis. Polλ’s scaffolding role is required for Polζ function in TLS. This pathway operates in an error-free manner. Polθ-dependent TLS provides the other major TLS pathway and TLS requiring Rev1 polymerase function contributes to a relatively minor pathway. Polθ and Rev1 polymerase–dependent TLS operate in an error-prone manner. The thickness of the arrows depicts the relative contribution of TLS Pols to lesion bypass.
Paper: A novel role of DNA polymerase λ in translesion synthesis in conjunction with DNA polymerase ζ. Jung-Hoon Yoon, et al. Life Sci Alliance. 2021 Apr;4(4):e202000900. PMC7898466, F7
Pathway figure: TLS pathways for replication through Tg and EdA lesions
